Relations of Homo sapiens TRAV23DV6 in Comparative Toxicogenomics Database, through Pathway Commons

TRAV23DV6 is affected by 17beta-estradiol [PMID 22217510]; norethisterone acetate [PMID 22217510].